Regulated entity: H2AC6
Type: protein
Organism: Homo sapiens
Identifier: Q93077
Protein name: Histone H2A type 1-C

Curated causal relations that act on it:
1. DZIP3 (E3 ubiquitin-protein ligase DZIP3) up-regulates the activity of H2AC6 by monoubiquitination at Lys119 (IQAVLLPkKTESHHK).
  Evidence (PMID 18206970; Homo sapiens, HEK-293 cell): 2A-HUB catalyzes monoubiquitination of H2A at lysine 119, functioning as a combinatoric component of the repression machinery required for specific gene regulation programs. Thus, 2A-HUB mediates a selective repression of a specific set of chemokine genes in macrophages, critically modulating migratory responses to TLR activation. H2A monoubiquitination acts to prevent FACT recruitment at the transcriptional promoter region, blocking RNA polymerase II release at the early stage of elongation.
2. SLBP (Histone RNA hairpin-binding protein) increases the expression of H2AC6 by translation regulation.
  Evidence (PMID 19155325; Homo sapiens, U2-OS cell): Synthesis of mature histone mRNA requires only a single processing reaction: an endonucleolytic cleavage between a conserved stem-loop and a purine-rich downstream element to form the 3' end. The stem-loop binding protein (SLBP) is required for processing, and following processing, histone mRNA is transported to the cytoplasm, where SLBP participates in translation of the histone mRNA We used radiolabeled probes generated by PCR targeting the open reading frame (ORF) to detect histones H2A, H2B, H3, H4, and H1 and used 7SK snRNA as a loading control (Fig. 2A). The abundance of histone H2A, H2B, H3, and H4 mRNAs is reduced to 37% to 70% of control levels in the SLBP knockdown cells when compared to the C2 control.